Pathway figure: Lactate-mediated lactylation regulates porcine fat deposition via the PPARG signaling pathway
Paper: Integrated analysis of lactylation modification and proteomics revealed potential epigenetic regulation in intramuscular fat deposition of Xidu black pigs. Tong Chen, et al. BMC Genomics. 2026;27(NA). PMC12831410, F8
Automatic matches of the figure's words to Homo sapiens gene names (unchecked): ACLY, FASN, ADIPOQ, AARS1

Caption: Lactate-mediated lactylation regulates porcine fat deposition via the PPARγ signaling pathway. Lactate-mediated lactylation regulates the expression of lipid-metabolism-related genes via the PPARγ signaling pathway, acting as a bridge linking carbohydrate metabolism and porcine fat deposition
